Automatic matches of the figure's words to Homo sapiens gene names (unchecked): HGF, TSC2, RHEB, MTOR, GATA6, APC

Caption: Figure 7. Proposed role of mTOR and Wnt pathways in c-Met inhibitor resistance. Increased resistance to c-Met inhibitors could be due to overexpression of c-Met and consequent activation of c-Met-dependent PI3K/Akt/mTOR, RAS/RAF/MEK/ERK (MAPK) or alternative signaling pathways, such as the Wnt pathway. Upregulation of the Akt/mTOR pathway in c-Met TKI resistant cells leads to increased cell survival and proliferation. Furthermore, we postulate that in c-Met resistant cells, phosphorylation of ERK by the RAS/RAF pathway may lead to phosphorylation of GATA-6. Upregulated GATA-6 () also stimulates the Wnt pathway, which may result in accumulation of β-catenin in the nucleus, leading to melanoma tumorigenicity.
Paper: Targeting c-Met in melanoma. Deven Etnyre, et al. Cancer Biol Ther. 2014 Sep 1;15(9):1129-1141. PMC4128856, F7
Pathway figure: Targeting c-Met in melanoma
